A drug

Properties:
* Formula: C10H14O2
* Exact mass: 166.0994
* Mol weight: 166.22

Efficacy:
* Cardiotonic

Name of this drug: trans-pi-Oxocamphor (JAN)
KEGG drug D01433
Also called: pi-Oxocamphor; Vitacampher (TN)

Cross-references:
* CAS: 4745-55-5
* PubChem: 7848496
* LigandBox: D01433
* NIKKAJI: J237.124C
